NFYC (Homo sapiens): relations recorded in Comparative Toxicogenomics Database
This database curates links between chemicals and genes. Its gene-to-gene pairs are inferred by rule, often only because both genes are linked to the same chemical, so the cited papers may not show a direct effect.

NFYC controls expression of RRM2.
NFYC is affected by 2-methylcholine [PMID 21179406]; CGP 52608 [PMID 28238834]; Lactic Acid [PMID 30851411]; N(alpha)-methyl-L-tryptophan [PMID 31054353]; N-methyl-N'-nitro-N-nitrosoguanidine [PMID 26921499]; Resveratrol [PMID 23557933]; Vitamin E [PMID 19244175]; aflatoxin B1 [PMID 27153756]; benzo[a]pyrene [PMID 27901495]; benzo[a]pyrene diol epoxide I [PMID 19150397]; bisphenol A [PMID 15223131]; bortezomib [PMID 20977926]; cobalt dichloride [PMID 19376846]; cyclosporin A [PMID 27989131]; ethyl methanesulfonate [PMID 23649840]; formaldehyde [PMID 23649840]; ivermectin [PMID 32959892]; methyl methanesulfonate [PMID 23649840]; sodium arsenite [PMID 29319823]; sunitinib [PMID 31533062]; valproic acid [PMID 17963808, 21427059, 23179753, 25979313, 28001369].
NFYC is in a complex with RORA; RRM2.